Reaction: dehydroabietadiene-diol + NADP(+) = crocetin dialdehyde + NADPH
Not balanced or not checked.

The same reaction in each source database:
- ModelSEED: NADP + dehydroabietadiene-diol = NADPH + 5 H+ + Crocetin dialdehyde

Names: alcohol dehydrogenase [NAD(P)+]; ALCOHOL-DEHYDROGENASE-NADP+-RXN.c.metaexp.CPD-8660_CPD-8723_NADP_NADPH; alcohol dehydrogenase [NAD(P)]; alcohol:NAD(P)+ oxidoreductase; aldehyde reductase (NADPH/NADH); retinal reductase; alcohol dehydrogenase [NAD(P)(+)]
EC numbers: 1.1.1.71 (alcohol dehydrogenase [NAD(P)(+)])
Source identifiers: ModelSEED rxn36220
MetaNetX MNXR181546
